ZNF260: pathway-derived functional interactions
Reactome functional interaction network. Organism: Homo sapiens.

ZNF260 is acted on by [expression control] ZNF263.